iCHOv1_DG44: (aminomethyl)phosphonate degradation
Organism: Cricetulus griseus
2 reactions and 4 genes.
The model file names no subsystems; reactions are grouped by the subsystem or pathway that their identifiers have in BiGG, VMH, KEGG or MetaCyc, so a group may be only a fragment of its pathway.

reaction | equation | compartment | EC | gene rule | PMID
PPAer: Inorganic diphosphatase, endoplasmic reticulum | H2O + Diphosphate => H+ + 2 Phosphate | endoplasmic reticulum | 3.6.1.1 | G6pc2 or G6pc3 or G6pc1 | -
PPAn: Inorganic diphosphatase, nuclear | H2O + Diphosphate => H+ + 2 Phosphate | nucleus | 3.6.1.1 | Lhpp | -